Regulator: GCR1
Species: Saccharomyces cerevisiae S288C
Database: Saccharomyces Genome Database
Regulator gene: YPL075W, transcription regulator GCR1

Activated targets (5):
- KCS1 (YDR017C), inositol polyphosphate kinase KCS1: cellular response to inositol starvation
- INO2 (YDR123C), Ino2p: cellular response to inositol starvation
- INM1 (YHR046C), inositol monophosphate 1-phosphatase INM1: cellular response to inositol starvation
- INO1 (YJL153C), inositol-3-phosphate synthase INO1: cellular response to inositol starvation
- PIS1 (YPR113W), CDP-diacylglycerol--inositol 3-phosphatidyltransferase: cellular response to inositol starvation; electrophoretic mobility shift assay

Targets with no stated sign (1):
- TPI1 (YDR050C), triose-phosphate isomerase TPI1: electrophoretic mobility shift assay
